Relations of Homo sapiens STAG3L2 in Comparative Toxicogenomics Database, through Pathway Commons
This database curates links between chemicals and genes. Its gene-to-gene pairs are inferred by rule, often only because both genes are linked to the same chemical, so the cited papers may not show a direct effect.

STAG3L2 has its expression controlled by INS [PMID 28628672].
STAG3L2 is affected by 3-isobutyl-1-methyl-7H-xanthine [PMID 28628672]; 4,4'-sulfonyldiphenol [PMID 28628672]; Lactic Acid [PMID 30851411]; aflatoxin B1 [PMID 27153756]; aristolochic acid A [PMID 33212167]; bisphenol A [PMID 28628672]; cyclosporin A [PMID 27989131]; dexamethasone [PMID 28628672]; dicrotophos [PMID 28302478]; fipronil [PMID 28991164]; gold molecular entity [PMID 34973136]; indometacin [PMID 28628672]; polychlorobiphenyl [PMID 21334430].